Relations of Homo sapiens DEPDC5 in Comparative Toxicogenomics Database, through Pathway Commons
Gene-to-gene relations here were derived automatically, often by joining two papers through a shared chemical. They need not mean that one gene acts on the other.

DEPDC5 has its state changed by CXCL8 [PMID 25435355, 28238931]; HSPA1A [PMID 25435355, 31730894].
DEPDC5 is affected by 2,3,7,8-tetrachlorodibenzodioxine [PMID 21570461, 22298810, 22574217]; Aflatoxin B2 alpha [PMID 30157460]; CGP 52608 [PMID 28238834]; FR900359 [PMID 37730182]; N(alpha)-methyl-L-tryptophan [PMID 31054353]; aflatoxin B1 [PMID 27153756, 30157460]; benzo[a]pyrene [PMID 25435355, 27901495, 30157460]; benzo[e]pyrene [PMID 30157460]; bisphenol A [PMID 31601247, 36232920, 37581432]; cadmium atom [PMID 35301059]; caffeine [PMID 35688186]; disodium selenite [PMID 18175754]; fulvestrant [PMID 31601247]; gallic acid [PMID 34408198]; glycidyl methacrylate [PMID 36641056]; methapyrilene [PMID 30157460]; paracetamol [PMID 22230336].
DEPDC5 is in a complex with RORA.